SARS-CoV-2-Induced Gut Microbiome Dysbiosis: Implications for Colorectal Cancer
SARS-CoV-2-Induced Gut Microbiome Dysbiosis: Implications for Colorectal Cancer. Mark C. Howell, et al. Cancers (Basel). 2021 Jun;13(11):2676. PMC8198029, F3

SARS-CoV-2 Infection, Butyrate, and Gut Barrier Integrity. (A) Ingenuity Pathway Analysis (IPA) (Qiagen)-generated network map showing known connections among butyrate, IL-18, IL-22, and gut barrier integrity. (B,C) A reduction in butyrate-producing bacteria disrupts gut epithelial barrier integrity via IL-22 signaling and promotes inflammatory signaling through IL-18.

Possible Homo sapiens genes, matched automatically to the figure's text: IRF1, BRAF, IL17A, PRKCB, CDKN2A, IL12A, KLF4, PML, STAT3, DIABLO, IL2, VEGFA, GSTP1, MUC1, NFATC2, FOXM1, CD44, SYK, TGFBR2, CCND1, SOCS3, SOX9, PTGS2, TNFSF10, SRC, CTNNB1, RORA, IL1B, STAT6, TRPV1, IL4, HIF1A, ATF2, IL13, F11R, HMGB1, MYLK, MYD88, IL9, PRKCD, PRKCI, IL6, PTK2, PARK7
